MicroRNAs expression profile in CCR6+ regulatory T cells
MicroRNAs expression profile in CCR6+ regulatory T cells. Juanjuan Zhao, et al. PeerJ. 2014;2:e575. PMC4179613, F3

The p value calculated by the hypergeometric distribution was set to 0.01. Downexpressed genes were shown in yellow.

Candidate Homo sapiens genes, from OCR of the figure and alias matching: LCK, CBL, FYN, LAT, EPO, CDK4, NEB, CARMAL, BCL10
